AMP biosynthesis via salvage pathway in Xanthomonas oryzae pv. oryzae (strain PXO99A)

Class: Purine metabolism

Sub-pathway: AMP from adenine
Step 1 of 1: Adenine phosphoribosyltransferase, gene apt (PXO_00395), UniProt B2SHR3, EC 2.4.2.7
  AMP + diphosphate = 5-phospho-alpha-D-ribose 1-diphosphate + adenine [RHEA:16609]
  Location: Cytoplasm
  Function: Catalyzes a salvage reaction resulting in the formation of AMP, that is energically less costly than de novo synthesis.
  Evidence for the pathway: by sequence model
